Organism: Acetivibrio thermocellus (strain ATCC 27405 / DSM 1237 / JCM 9322 / NBRC 103400 / NCIMB 10682 / NRRL B-4536 / VPI 7372) (Clostridium thermocellum)

Sub-pathway: L-glutamate 5-semialdehyde from L-glutamate
Step 2 of 2: Gamma-glutamyl phosphate reductase, gene proA (Cthe_0262), UniProt A3DC22, EC 1.2.1.41
  L-glutamate 5-semialdehyde + phosphate + NADP(+) = L-glutamyl 5-phosphate + NADPH + H(+) [RHEA:19541]
  Location: Cytoplasm
  Evidence for the pathway: by sequence model

Pathway: L-proline biosynthesis (amino-acid biosynthesis) in Acetivibrio thermocellus (strain ATCC 27405 / DSM 1237 / JCM 9322 / NBRC 103400 / NCIMB 10682 / NRRL B-4536 / VPI 7372) (Clostridium thermocellum).
